Organism: Homo sapiens

Regulation collected from pathway and interaction resources:
Signalling regulators without a cited paper, each acts on [this gene product]: CDK1 [PhosphoSite, iPTMnet]
AR (Androgen receptor) regulates transcription of [this gene product] [HTRIdb; PMID 20610535]
FOXP3 (Forkhead box protein P3) regulates transcription of [this gene product] [HTRIdb; PMID 20554955]
Phosphorylation at Ser1276 by CDK1 [PhosphoSite]

Intercellular roles and location: intracellular

Target: RGPD4
Identifier: Q7Z3J3
Protein name: RanBP2-like and GRIP domain-containing protein 4